# hsa-miR-4692

Organism: Mus musculus
Source: miRTarBase
Content: experimentally tested microRNA to target interactions; genes are those of the organism named

Weak evidence from HITS-CLIP聽, PMID 24038734 (2):
Pdcd1 Rgs4
